Text mining of the figure suggests these Homo sapiens genes: INA, HDAC1, PTEN

Caption: The current model of how Vmem regulates ability of cells to form tumors is as follows [].(A) In unperturbed embryos, polarized Vmem is generated and maintained by several ion channels and pumps present in the plasma membrane; this condition allows moderate amounts of butyrate to influx through SLC5A8 and inhibits histone deacetylases (HDACs). This epigenetically regulates transcription machinery thereby maintaining baseline level proliferation and differentiation compatible with normal somatic morphostasis.(B) Expression of oncogenes, or other physiological events (e.g., non-genetically induced depolarization, as described in [–]), results in the inability of SLC5A8 to import butyrate. Higher HDAC activity then leads to overproliferation and other neoplastic changes leading to appearance of tumor structures.(C) The effect can be blocked by forced hyperpolarization via molecular and/or pharmacological targeting of H+, K+, or Cl− ion translocators. Forced hyperpolarization of the overall transmembrane potential efficiently powers the uptake of Na+ through SLC5A8. This energetically favorable intake of Na+ drives the inward flux of butyrate through SLC5A8. High levels of butyrate continually block HDAC, which leads to hyperacetylation of important genes resulting in cell cycle arrest and suppression of tumor formation.(D) The bioelectric pathway is similar to that of the depolarization-induced metastasis (), except that the transduction mechanism involves SLC5A8 and butyrate (instead of SERT and serotonin), and initially regulates a chromatin modification enzyme (HDAC) upstream of transcriptional changes that lead to tumor formation.
Paper: Endogenous Voltage Potentials and the Microenvironment: Bioelectric Signals that Reveal, Induce and Normalize Cancer. Brook Chernet, et al. J Clin Exp Oncol. ;Suppl 1:S1-002. PMC4267524, F8
Pathway figure: Endogenous Voltage Potentials and the Microenvironment: Bioelectric Signals that Reveal, Induce and Normalize Cancer
